MNXR198076: reaction in the MetaNetX namespace

Reaction: cyclic ADP-ribose + nicotinamide = NAD(+)
Mass and charge balanced.
Compounds:
- cyclic ADP-ribose (MNXM1372146; metacycM:CPD-14880), C15H20N5O13P2, charge -1, SMILES NC1=C2N=CN3C2=NC=[N+]1[C@@H]1O[C@H](COP(=O)([O-])OP(=O)([O-])OC[C@H]2O[C@@H]3[C@H](O)[C@@H]2O)[C@@H](O)[C@H]1O
- nicotinamide (MNXM216; chebi:17154), C6H6N2O, charge 0, SMILES NC(=O)C1=CC=CN=C1
- NAD(+) (MNXM8; chebi:57540), C21H26N7O14P2, charge -1, SMILES NC(=O)C1=CC=C[N+]([C@@H]2O[C@H](COP(=O)([O-])OP(=O)([O-])OC[C@H]3O[C@@H](N4C=NC5=C4N=CN=C5N)[C@H](O)[C@@H]3O)[C@@H](O)[C@H]2O)=C1

The same reaction in each source database:
- MetaCyc RXN-13872: NAD+ = cyclic ADP-ribose + nicotinamide
